EIF5A hypusination in Methanopyrus kandleri (strain AV19 / DSM 6324 / JCM 9639 / NBRC 100938)

Class: Protein modification

Member: Probable deoxyhypusine synthase, gene dys (MK0737), UniProt Q8TXD7, EC 2.5.1.46
  [eIF5A protein]-L-lysine + spermidine = [eIF5A protein]-deoxyhypusine + propane-1,3-diamine [RHEA:33299]
  Cofactors: NAD(+)
  Evidence for the pathway: by sequence model
